N(7)-methylguanine-tRNA biosynthesis in Candida glabrata (strain ATCC 2001 / BCRC 20586 / JCM 3761 / NBRC 0622 / NRRL Y-65 / CBS 138) (Yeast) (Nakaseomyces glabratus)

Class: tRNA modification

Member: tRNA (guanine-N(7)-)-methyltransferase, gene TRM8 (CAGL0J09746g), UniProt Q6FNR1, EC 2.1.1.33
  guanosine(46) in tRNA + S-adenosyl-L-methionine = N(7)-methylguanosine(46) in tRNA + S-adenosyl-L-homocysteine [RHEA:42708]
  Location: Nucleus
  Function: Catalyzes the formation of N(7)-methylguanine at position 46 (m7G46) in tRNA.
  Evidence for the pathway: by sequence model
Member: tRNA (guanine-N(7)-)-methyltransferase non-catalytic subunit TRM82, gene TRM82 (CAGL0E00979g), UniProt Q6FVL4
  Location: Nucleus
  Function: Required for the formation of N(7)-methylguanine at position 46 (m7G46) in tRNA. In the complex, it is required to stabilize and induce conformational changes of the catalytic subunit.
  Evidence for the pathway: by sequence model
